N(7)-methylguanine-tRNA biosynthesis in Granulibacter bethesdensis (strain ATCC BAA-1260 / CGDNIH1)

Class: tRNA modification

Member: tRNA (guanine-N(7)-)-methyltransferase, gene trmB (GbCGDNIH1_2398), UniProt Q0BPF6, EC 2.1.1.33
  guanosine(46) in tRNA + S-adenosyl-L-methionine = N(7)-methylguanosine(46) in tRNA + S-adenosyl-L-homocysteine [RHEA:42708]
  Evidence for the pathway: by sequence model
